Sumoylation and the function of CCAAT enhancer binding protein alpha (C/EBPA̤)
Sumoylation and the function of CCAAT enhancer binding protein alpha (C/EBPα̤). Arati Khanna-Gupta. Blood Cells Mol Dis. ;41(1):77-81. PMC2505045, F2

A general schema of the multi-step process that leads to sumoylation of a target protein. 1. The SUMO peptide is activated by the formation of a thioester bond between its C-terminal glycine and the catalytic cysteine of the E1 activating enzyme heterodimer (Aos/Uba2) in a process requiring ATP hydrolysis. 2. activated SUMO is transferred to the catalytic cysteine of the E2 conjugating enzyme Ubc9. 3. The SUMO moiety is next transferred from E2 to the specific substrate often harboring a lysine residue within the consensus sequence ΨKXE, where Ψ is a large hydrophobic residue and K the modified lysine, in the presence of an E3 ligases. 4. Sumo-specific peptidases (SENPs) complete the cycle by removing the Sumo moiety from target substrates.
